Pathway figure: Engineered PROTAC delivery strategies
Paper: Recent Advances in Chemical Proteomics for Protein Profiling and Targeted Degradation. Peng-Kai Liu, et al. Curr Opin Chem Biol. 2025 Aug;87(NA). PMC12445971, F4

Caption: (a) Antibody-PROTACs (AbTACs). Antibody-PROTAC conjugates selectively bind to antigens on target cells, facilitating endocytosis and PROTAC release. The released PROTAC recruits an E3 ligase, leading to POI ubiquitination and degradation via the ubiquitin–proteasome system (b) Bispecific antibody PROTACs. The bispecific antibody recognizes both the POI and a membrane-bound E3 ligase, inducing POI ubiquitination. The complex undergoes endocytosis, resulting in POI degradation through the lysosomal pathway. (c) Aptamer-based PROTACs. Aptamer-PROTAC conjugates use aptamers for POI recognition and E3 ligase recruitment, enabling ubiquitination and subsequent POI degradation via the ubiquitin–proteasome system. (d) Nano-PROTACs. PROTACs are encapsulated in pH- and cathepsin B-responsive nanoparticles (PSRNs). Upon exposure to acidic conditions and cathepsin B in the tumor microenvironment, the PROTACs are released, facilitating POI degradation
